A compound

Properties
* Formula: C28H33ClN2
* Exact mass: 432.2332
* Mol weight: 433.03

The compound described above: Buclizine
KEGG compound C07777

Comment
* Same as: D07547

Cross-references
* CAS: 82-95-1
* PubChem: 9979
* ChEBI: 3205
* J-GLOBAL: J4.623J
